Ortholog: glutathione-regulated potassium-efflux system protein KefB
KEGG ortholog K11747
Symbol: kefB

[Functional classification]
* KEGG Orthology (KO) > Brite Hierarchies > Protein families: signaling and cellular processes > Transporters
* Transporters > Other transporters > Electrochemical potential-driven transporters

[Genes in model organisms]
* Escherichia coli K-12 MG1655: kefB
* Pseudomonas aeruginosa PAO1: kefB

[Cross-references]
* COG: COG0475 COG1226
* TC: 2.A.37.1.2

[References]
* Ferguson GP et al. Survival during exposure to the electrophilic reagent N-ethylmaleimide in Escherichia coli: role of KefB and KefC potassium channels. J Bacteriol 179:1007-12 (1997) PMID:9023177
